Kinetic measurements of one enzymatic reaction
Amycolatopsis sp.: o-succinylbenzoate synthase (EC 4.2.1.113).
  reverse direction; pH 8, 25 °C; kcat/Km(2-Succinyl-6-hydroxy-2,4-cyclohexadiene-1-carboxylate) 2.5e+05 M^-1 s^-1, Km(2-Succinyl-6-hydroxy-2,4-cyclohexadiene-1-carboxylate) 0.00048 M, kcat 120 s^-1
Amycolatopsis sp.: o-succinylbenzoate synthase (EC 4.2.1.113), Aaar (Q44244). Source: Unexpected Divergence of Enzyme Function and Sequence: N-Acylamino Acid Racemase Is o-Succinylbenzoate Synthase (PMID 10194342).
  reverse direction; recombinant; pH 8, 25 °C; kcat 120 ± 10 s^-1, kcat/Km(2-Succinyl-6-hydroxy-2,4-cyclohexadiene-1-carboxylate) 2.5e+05 ± 6e+04 M^-1 s^-1
  reverse direction; inhibited by Salicylhydroxamic acid; rate law Competitive inhibition; recombinant; pH 8, 25 °C; Ki(Salicylhydroxamic acid) 5e-07 ± 5e-08 M
Bacillus subtilis: o-succinylbenzoate synthase (EC 4.2.1.113), menC (O34514). Source: Unexpected Divergence of Enzyme Function and Sequence: N-Acylamino Acid Racemase Is o-Succinylbenzoate Synthase (PMID 10194342).
  reverse direction; recombinant; pH 8, 25 °C; kcat/Km(2-Succinyl-6-hydroxy-2,4-cyclohexadiene-1-carboxylate) 7.5e+05 ± 1e+05 M^-1 s^-1, kcat 150 ± 10 s^-1
Escherichia coli: Hydro-lyases (EC 4.2.1), menC (P29208). Source: Evolution of enzymatic activity in the enolase superfamily: structural and mutagenic studies of the mechanism of the reaction catalyzed by o-succinylbenzoate synthase from Escherichia coli (PMID 14661953).
  reverse direction; pH 8, 25 °C; concentration(2-Succinyl-6-hydroxy-2,4-cyclohexadiene-1-carboxylate) 0.001 M, kcat 19 s^-1, concentration(unknown compound) 0.625 mg/ml
Escherichia coli: o-succinylbenzoate synthase (EC 4.2.1.113), menC (P29208). Source: Unexpected Divergence of Enzyme Function and Sequence: N-Acylamino Acid Racemase Is o-Succinylbenzoate Synthase (PMID 10194342).
  reverse direction; recombinant; pH 8, 25 °C; kcat 19 ± 1 s^-1, kcat/Km(2-Succinyl-6-hydroxy-2,4-cyclohexadiene-1-carboxylate) 1.6e+06 ± 3e+05 M^-1 s^-1
Escherichia coli: o-succinylbenzoate synthase (EC 4.2.1.113), ycjG (P51981). Source: Evolutionary potential of (beta/alpha)8-barrels: in vitro enhancement of a new reaction in the enolase superfamily (PMID 16128573).
  reverse direction
  values for mutant D297G, pH 7.0, 25.0 °C: Km(2-Succinyl-6-hydroxy-2,4-cyclohexadiene-1-carboxylate) 0.0018 M, kcat(2-Succinyl-6-hydroxy-2,4-cyclohexadiene-1-carboxylate) 0.013 s^-1, kcat/Km(2-Succinyl-6-hydroxy-2,4-cyclohexadiene-1-carboxylate) 7.4 M^-1 s^-1
  values for mutant I19F/D297G, pH 7.0, 25.0 °C: Km(2-Succinyl-6-hydroxy-2,4-cyclohexadiene-1-carboxylate) 0.00034 M, kcat(2-Succinyl-6-hydroxy-2,4-cyclohexadiene-1-carboxylate) 0.031 s^-1, kcat/Km(2-Succinyl-6-hydroxy-2,4-cyclohexadiene-1-carboxylate) 90 M^-1 s^-1
  values for mutant I19T/D297G, pH 7.0, 25.0 °C: Km(2-Succinyl-6-hydroxy-2,4-cyclohexadiene-1-carboxylate) 0.00019 M, kcat(2-Succinyl-6-hydroxy-2,4-cyclohexadiene-1-carboxylate) 0.02 s^-1, kcat/Km(2-Succinyl-6-hydroxy-2,4-cyclohexadiene-1-carboxylate) 110 M^-1 s^-1
  values for mutant I19S/D297G, pH 7.0, 25.0 °C: Km(2-Succinyl-6-hydroxy-2,4-cyclohexadiene-1-carboxylate) 0.0001 M, kcat(2-Succinyl-6-hydroxy-2,4-cyclohexadiene-1-carboxylate) 0.0061 s^-1, kcat/Km(2-Succinyl-6-hydroxy-2,4-cyclohexadiene-1-carboxylate) 60 M^-1 s^-1
  values for mutant I19N/D297G, pH 7.0, 25.0 °C: Km(2-Succinyl-6-hydroxy-2,4-cyclohexadiene-1-carboxylate) 0.00064 M, kcat(2-Succinyl-6-hydroxy-2,4-cyclohexadiene-1-carboxylate) 0.019 s^-1, kcat/Km(2-Succinyl-6-hydroxy-2,4-cyclohexadiene-1-carboxylate) 29 M^-1 s^-1
  values for mutant I19V/D297G, pH 7.0, 25.0 °C: Km(2-Succinyl-6-hydroxy-2,4-cyclohexadiene-1-carboxylate) 0.0014 M, kcat(2-Succinyl-6-hydroxy-2,4-cyclohexadiene-1-carboxylate) 0.0095 s^-1, kcat/Km(2-Succinyl-6-hydroxy-2,4-cyclohexadiene-1-carboxylate) 7 M^-1 s^-1
  values for mutant I19L/D297G, pH 7.0, 25.0 °C: Km(2-Succinyl-6-hydroxy-2,4-cyclohexadiene-1-carboxylate) 0.0019 M, kcat(2-Succinyl-6-hydroxy-2,4-cyclohexadiene-1-carboxylate) 0.0032 s^-1, kcat/Km(2-Succinyl-6-hydroxy-2,4-cyclohexadiene-1-carboxylate) 1.7 M^-1 s^-1
  values for mutant I19Y/D297G, pH 7.0, 25.0 °C: Km(2-Succinyl-6-hydroxy-2,4-cyclohexadiene-1-carboxylate) 0.0032 M, kcat(2-Succinyl-6-hydroxy-2,4-cyclohexadiene-1-carboxylate) 0.45 s^-1, kcat/Km(2-Succinyl-6-hydroxy-2,4-cyclohexadiene-1-carboxylate) 140 M^-1 s^-1
  values for mutant I19A/D297G, pH 7.0, 25.0 °C: Km(2-Succinyl-6-hydroxy-2,4-cyclohexadiene-1-carboxylate) 0.00089 M, kcat(2-Succinyl-6-hydroxy-2,4-cyclohexadiene-1-carboxylate) 0.021 s^-1, kcat/Km(2-Succinyl-6-hydroxy-2,4-cyclohexadiene-1-carboxylate) 23 M^-1 s^-1
  values for mutant I19H/D297G, pH 7.0, 25.0 °C: Km(2-Succinyl-6-hydroxy-2,4-cyclohexadiene-1-carboxylate) 0.0011 M, kcat(2-Succinyl-6-hydroxy-2,4-cyclohexadiene-1-carboxylate) 0.011 s^-1, kcat/Km(2-Succinyl-6-hydroxy-2,4-cyclohexadiene-1-carboxylate) 10.5 M^-1 s^-1
  values for mutant I19W/D297G, pH 7.0, 25.0 °C: Km(2-Succinyl-6-hydroxy-2,4-cyclohexadiene-1-carboxylate) 0.00074 M, kcat(2-Succinyl-6-hydroxy-2,4-cyclohexadiene-1-carboxylate) 0.25 s^-1, kcat/Km(2-Succinyl-6-hydroxy-2,4-cyclohexadiene-1-carboxylate) 340 M^-1 s^-1
  values for mutant I19C/D297G, pH 7.0, 25.0 °C: kcat/Km(2-Succinyl-6-hydroxy-2,4-cyclohexadiene-1-carboxylate) 43 M^-1 s^-1
Geobacillus kaustophilus: Hydro-lyases (EC 4.2.1), menC (Q5L1G9). Source: Evolution of enzymatic activities in the enolase superfamily: N-succinylamino acid racemase and a new pathway for the irreversible conversion of D- to L-amino acids (PMID 16584181).
  reverse direction; recombinant; pH 7.9, 25 °C; kcat 180 s^-1, kcat/Km(2-Succinyl-6-hydroxy-2,4-cyclohexadiene-1-carboxylate) 1.9e+06 M^-1 s^-1

Reaction: H2O + 2-Succinylbenzoate <-> 2-Succinyl-6-hydroxy-2,4-cyclohexadiene-1-carboxylate (SABIO-RK)